EC 7.6.2.1: P-type phospholipid transporter (BRENDA) (part 1 of 9)
Reaction: ATP + H2O + phospholipid [side 1] = ADP + phosphate + phospholipid [side 2]
Class: Translocases > Catalysing the translocation of other compounds > Linked to the hydrolysis of a nucleoside triphosphate
Synonyms: More, Mg2+-ATPase, P-glycoprotein, flippase, EC 3.6.3.13, aminophospholipid translocase, aminophospholipid flippase, Mg2+-ATPase A, ATPase II, aminophospholipid flippase 10, aminophospholipid flippase 11, aminophospholipid flippase 12, aminophospholipid translocase VC, ATPVC, ATPVD, HUSSY-20, aminophospholipid-translocase, P-gp, ABCB1, APLT, type II secretion ATPase, EpsE, aminophosphoplipid translocase, phospholipid-translocase, Dnf1p, Dnf1p-Lem3p, Cdc50p-Drs2p, Drs2p, ATP8A1, Dnf2p, Dnf3p, Neo1p, MDR3 P-glycoprotein, glycerophospholipid flippase, scramblase, aminophospholipid scramblase, phospholipid scrambling activity, ATP-independent flippase, ATP-independent long-chain phosphatidylcholine translocator, phospholipid translocase, PS flippase, miltefosine transporter, LdMT, LdRos3, phosphatidylserine flippase, phosphatidylserine translocase, PS translocase, erythroid ATP-dependent aminophospholipid transporter, ABCB4, multidrug resistance 3 P-glycoprotein, energy-dependent lipid flippases, Dnf1p and Dnf2p, flippases, aminophospholipid transporter, PL scramblase, PLSCR4, phospholipid scramblase 3, PLS3, energy-independent lipid flippases, phospholipid scramblase, SCRM-1, TAT-1, P type aminophospholipid transporter, phospholipid scramblase 1, PLSCR1, PLSCR2, PLSCR3, ATP8B3, ATP8B1, P4-ATPase, type IV P-type ATPase, Drs2-dependent phosphatidylserine translocase, MsbA, M5-DLO flippase, Man5GlcNAc2-PP-dolichol flippase, MurJ, MviN, peptidoglycan lipid II flippase, Atp8a2, lipid flippase, ALA3, P4-type ATPase, ATP11C, phospholipid flippase, Dnf1, Drs2, TAT-5, transbilayer amphipath transporter, TAT-3, TAT-6, TAT-2, Neo1, Dnf2, Dnf1 |, ALA1, TAT-4, ATP9B, ATP9A, ATP10D, ATP10A, ATP10B, ATP8B4, ATP8B2, ATP8B5, ATP11A, ATP11B, ALA9, ALA12, ALA10, ALA11, ALA8, ALA7, ALA4, ALA5, ALA2, aminophospholipid ATPase, Dnf3, P4 ATPase ALA1, transbilayer amphipath transporter-1, inward-directed phospholipid translocase, phospholipid-transporting ATPase IB, phospholipid-translocating ATPase, ATP phosphohydrolase (phospholipid-flipping), sphingomyelin flippase, LMT translocase, PL flippase, PC-flippase, CDC50A, Cfs1p, type 4 P-type ATPas, PS-flippase, phosphatidylserine translocase/ATPase, ATP-dependent specific phospholipid flippase
BRENDA pathways: acetate fermentation; degradation of aromatic, nitrogen containing compounds; oxidative phosphorylation
KEGG pathways: Aminobenzoate degradation; Biosynthesis of secondary metabolites; Microbial metabolism in diverse environments; Purine metabolism; Pyruvate metabolism
MetaCyc pathways: ATP biosynthesis

Protein:
- Homo sapiens, Bos taurus, Cavia porcellus, Rattus norvegicus, Sus scrofa, Escherichia coli, Leishmania donovani, Saccharomyces cerevisiae, no activity in Xenopus laevis, Leishmania infantum, Bacillus subtilis, Bacillus subtilis 1E51, Mus musculus, Caenorhabditis elegans, Vibrio cholerae serotype O1, Saccharomyces cerevisiae sec61, Saccharomyces cerevisiae EHY227, Spinacia oleracea, Cricetulus griseus, Saccharomyces cerevisiae YCF40, Arabidopsis thaliana, Leishmania sp., Saccharomyces cerevisiae YEF473 [Vermeulen 1996, Morris 1993, Beleznay 1997, Bartosz 1994, Daleke 2000, Devaux 1990, Auland 1994a, Auland 1994b, Tang 1996, Middelkoop 1989, Connor 1991, Doerrler 2002, Perez-Victoria 2003, Pomorski 2003, Saito 2004, Fuchs 1997, Noji 2006, Chang 2004, Wolfs 2005, Devaux 2006, Hessel 2000, Hrafnsdottir 2000, Camberg 2005, Vishwakarma 2005, Natarajan 2004]
- further papers [Verhoeven 2006, Paterson 2006, Smriti 2007, Liu 2008a, Razmara 2007, Zuellig 2007, Camberg 2007, Morita 2007, Perez-Victoria 2006, Papadopulos 2007, Tyurina 2007, Leung 2007, Alder-Baerens 2006, Wang 2007, Wyles 2007, Sahu 2008, Eckford 2008, Sanyal 2008, Riekhof 2009, Poulsen 2008, Masuda 2008, Muthusamy 2009, Barta 2008, Ruiz 2008, Sanyal 2009]
- further papers [Krijnen 2010, Sebastian 2012, Takatsu 2011, Smith 2012, Kim 2011, Kleinegris 2012, Kato 2013, Perandres-Lopez 2018, Roland 2016a, Vestergaard 2015, Yamamoto 2017, Takatsu 2015, Chalat 2017, Botella 2016, Yamagami 2015, Roland 2016b, Zachowski 1989]
- C57BL/6 mice, two isozymes Atp8a1 and flippase; Mus musculus [Soupene 2006]
- and strains LMY67, LMY69, and LMY94; Saccharomyces cerevisiae, Saccharomyces cerevisiae LMY65 [Stevens 2007]
- diverse strains, overview; Saccharomyces cerevisiae [Liu 2007]
- five P-type ATPases involved inlipid transport; Saccharomyces cerevisiae [Devaux 2006]
- gene drs2; Saccharomyces cerevisiae [Liu 2008b]
- gene swa4; Saccharomyces cerevisiae, Saccharomyces cerevisiae CCY 2811 [Chen 2006]
- genes DNF1 and DNF2; Saccharomyces cerevisiae [Takagi 2012]
- gerbil; Meriones unguiculatus [Castegna 2004]
- healthy persons and patients with sickle cell disease; Homo sapiens [Barber 2009]
- multidrug resistance chinese hamster; Mesocricetus auratus [Romsicki 2001]
- several strains, genes DRS2, DNF1 and DNF2, and DNF3; Saccharomyces cerevisiae [Furuta 2007]
- ALA1 (P98204); Arabidopsis thaliana [Lopez-Marques 2012]
- ALA3 (Q9XIE6) (gene ITB2 encoding isozyme ALA3); Arabidopsis thaliana [Zhang 2009]
- Atp10a (O54827), Atp8a1 (P70704), Atp11a (P98197), Atp8b2 (P98199), Atp8a2 (P98200), Atp8b1 (Q148W0), Atp11b (Q6DFW5), Atp8b3 (Q6UQ17), Atp10d (Q8K2X1), Atp11c (Q9QZW0); Mus musculus [Wang 2018]
- ATP10A (O60312); Homo sapiens [Herzing 2001, Takada 2018]
- ATP10A (O60312), ATP10B (O94823), ATP10D (Q9P241); Homo sapiens [Naito 2015]
- ATP11C (Q8NB49); Homo sapiens [Takatsu 2017]
- Atp11c (Q9QZW0); Mus musculus [Siggs 2011]
- ATP8A1 (Q29449) (4 isoforms of ATPase II); Bos taurus [Ding 2000]
- ATP8A2 (C7EXK4); Bos taurus [Vestergaard 2014]
- ATP8A2 (C7EXK4) (gene atp8a2); Bos taurus [Coleman 2009]
- Atp8a2 (P98200) (C57/B6 and BALB/c mice, gene atp8a2); Mus musculus [Coleman 2009]
- ATP8A2 (Q9NTI2); Homo sapiens [Onat 2013]
- ATP8A2 (Q9NTI2) (gene atp8a2); Homo sapiens [Coleman 2009]
- ATP8A2 (Q9NTI2), ATP8A1 (Q9Y2Q0); Homo sapiens [Lee 2015]
- Atp8b1 (D4AA47); Rattus norvegicus [Ansari 2015]
- ATP8B1 (O43520); Homo sapiens [van der Mark 2016]
- ATP8B1 (O43520) (mRNA of ATP8B1; isozyme ATP8B1); Homo sapiens [Regev 2007]
- ATP8B1 (O43520), ATP11A (P98196), ATP8B2 (P98198), ATP11C (Q8NB49); Homo sapiens [Takatsu 2014]
- ATP8B1 (O43520), ATP8B2 (P98198), ATP9A (Q2NLD0); Homo sapiens [Ansari 2015]
- Atp8b1 (Q148W0); Mus musculus [Folmer 2009]
- Atp8b3 (Q6UQ17); Mus musculus [Gong 2009]
- ATP9A (O75110); Homo sapiens [Tanaka 2016]
- DNF1 (P32660), DRS2 (P39524); Saccharomyces cerevisiae [Baldridge 2012, Baldridge 2013]
- DNF1 (P32660), DRS2 (P39524), DNF3 (Q12674); Saccharomyces cerevisiae [Sebastian 2012]
- msbA (P60752); Escherichia coli [Eckford 2010]
- PLSCR1 (O15162), PLSCR4 (Q9NRQ2), PLSCR3 (Q9NRY6), PLSCR2 (Q9NRY7) (PLSCR1 (O15162): PLSCR1; PLSCR4 (Q9NRQ2): PLSCR4; PLSCR3 (Q9NRY6): PLSCR3; PLSCR2 (Q9NRY7): PLSCR2); Homo sapiens [Sahu 2007]
- Plscr4 (P58196), Plscr1 (Q9JJ00) (Plscr4 (P58196): PLSCR4; Plscr1 (Q9JJ00): PLSCR1); Mus musculus [Sahu 2007]
- scrm-5 (Q21318); Caenorhabditis elegans [Sahu 2007]
- tat-1 (C7U324) (gene tat-1C); Caenorhabditis elegans [Nilsson 2011]
- tat-1 (C7U324), tat-5 (G5EBH1), tat-3 (O18182), tat-6 (P91203), tat-2 (Q7YXV5); Caenorhabditis elegans [Sebastian 2012]

References:
[Vermeulen 1996] Vermeulen, W.P.; Briede, J.J.; Roelofsen, B. Manipulation of the phosphatidylethanolamine pool in the human red cell membrane affects its Mg-ATPase activity (1996), Mol. Membr. Biol., 13, 95-102.
[Morris 1993] Morris, M.B.; Auland, M.E.; Xu, Y.H.; Roufogalis, B.D. Characterization of the Mg2+-ATPase activity of the human erythrocyte membrane (1993), Biochem. Mol. Biol. Int., 31, 823-832.
[Beleznay 1997] Beleznay, Z.; Zachowski, A.; Devaux, P.F.; Ott, P. Characterization of the correlation between ATP-dependent aminophospholipid translocation and Mg2+-ATPase activity in red blood cell membranes (1997), Eur. J. Biochem., 243, 58-65.
[Bartosz 1994] Bartosz, G.; Batosz, M.; Sokal, A.; Gebicki, J.M. Stimulation of erythrocyte membrane Mg2+-ATPase activity by dinitrophenol and other membrane-disturbing agents (1994), Biochem. Mol. Biol. Int., 34, 521-529.
[Daleke 2000] Daleke, D.L.; Lyles, J.V. Identification and purification of aminophospholipid flippases (2000), Biochim. Biophys. Acta, 1486, 108-127.
[Devaux 1990] Devaux, P.F.; Zachowski, A.; Morrot, G.; Cribier, S.; Fellmann, P.; Geldwerth, D.; Bitbol, M.; Herve, P. Control of the transmembrane phospholipid distribution in eukaryotic cells by aminophospholipid translocase (1990), Biotechnol. Appl. Biochem., 12, 517-522.
[Auland 1994a] Auland, M.E.; Morris, M.B.; Roufogalis, B.D. Separation and characterization of two Mg2+-ATpase activities from human erythrocyte membrane (1994), Arch. Biochem. Biophys., 312, 272-277.
[Auland 1994b] Auland, M.E.; Roufogalis, B.D.; Devaux, P.F.; Zachowski, A. Reconstitution of ATP-dependent aminophospholipid translocation in proteoliposomes (1994), Proc. Natl. Acad. Sci. USA, 91, 10938-10942.
[Tang 1996] Tang, X.; Halleck, M.S.; Schlegel, R.A.; Williamson, P. A subfamily of P-type ATPase with aminophospholipid transporting activity (1996), Science, 272, 1495-1497.
[Ding 2000] Ding, J.; Wu, Z.; Crider, B.P.; Ma, Y.; LI, X.; Slaughter, C.; Gong, L.; Xie, X.S. Identification and functional expression of four isoforms of ATPase II, the putative aminophospholipid translocase (2000), J. Biol. Chem., 275, 23378-13386.
[Middelkoop 1989] Middelkoop, E.; van der Hoek, E.E.; Bevers, E.M.; Comfurius, P.; Slotboom, A.J.; op den Kamp, J.A.F.; Lubin, B.H.; Zwaal, R.F.A.; Roelofsen, B. Involvement of ATP-dependent aminophospholipid translocation in maintaining phospholipid asymmetry in diamide-treated human erythrocytes (1989), Biochim. Biophys. Acta, 981, 151-160.
[Connor 1991] Connor, J.; Schroit, A.J. Transbilayer, movement of phosphatidylserine in erythrocytes. Inhibitors of aminophospholipid transport block the association of photolabeled lipid to its transporter (1991), Biochim. Biophys. Acta, 1066, 37-42.
[Herzing 2001] Herzing, L.B.; Kim, S.J.; Cook, E.H., Jr.; Ledbetter, D.H. The human aminophospholipid-transporting ATPase gene ATP10C maps adjacent to UBE3A and exhibits similar imprinted expression (2001), Am. J. Hum. Genet., 68, 1501-1505.
[Romsicki 2001] Romsicki, Y.; Sharom, F.J. Phospholipid flippase activity of the reconstituted P-glycoprotein multidrug transporter (2001), Biochemistry, 40, 6937-6947.
[Castegna 2004] Castegna, A.; Lauderback, C.M.; Mohmmad-Abdul, H.; Butterfield, D.A. Modulation of phospholipid asymmetry in synaptosomal membranes by the lipid peroxidation products, 4-hydroxynonenal and acrolein: implications for Alzheimer's disease (2004), Brain Res., 1004, 193-197.
[Doerrler 2002] Doerrler, W.T.; Raetz, C.R. ATPase activity of the MsbA lipid flippase of Escherichia coli (2002), J. Biol. Chem., 277, 36697-36705.
[Perez-Victoria 2003] Perez-Victoria, F.J.; Gamarro, F.; Ouellette, M.; Castanys, S. Functional cloning of the miltefosine transporter: A novel P-type phospholipid translocase from Leishmania involved in drug resistance (2003), J. Biol. Chem., 278, 49965-49971.
[Pomorski 2003] Pomorski, T.; Lombardi, R.; Riezman, H.; Devaux, P.F.; van Meer, G.; Holthuis, J.C.M. Drs2p-related P-type ATPases Dnf1p and Dnf2p are required for phospholipid translocation across the yeast plasma membrane and serve a role in endocytosis (2003), Mol. Biol. Cell, 14, 1240-1254.
[Saito 2004] Saito, K.; Fujimura-Kamada, K.; Furuta, N.; Kato, U.; Umeda, M.; Tanaka, K. Cdc50p, a protein required for polarized growth, associates with the Drs2p P-type ATPase implicated in phospholipid translocation in Saccharomyces cerevisiae (2004), Mol. Biol. Cell, 15, 3418-3432.
[Fuchs 1997] Fuchs, M.; Carey, M.C.; Cohen, D.E. Evidence for an ATP-independent long-chain phosphatidylcholine translocator in hepatocyte membranes (1997), Am. J. Physiol. Gastrointest. Liver Physiol., 273, 1312-1319.
[Noji 2006] Noji, T.; Yamamoto, T.; Saito, K.; Fujimura-Kamada, K.; Kondo, S.; Tanaka, K. Mutational analysis of the Lem3p-Dnf1p putative phospholipid-translocating P-type ATPase reveals novel regulatory roles for Lem3p and a carboxyl-terminal region of Dnf1p independent of the phospholipid-translocating activity of Dnf1p in yeast (2006), Biochem. Biophys. Res. Commun., 344, 323-331.
[Chang 2004] Chang, Q.L.; Gummadi, S.N.; Menon, A.K. Chemical modification identifies two populations of glycerophospholipid flippase in rat liver ER (2004), Biochemistry, 43, 10710-10718.
[Wolfs 2005] Wolfs, J.L.; Comfurius, P.; Rasmussen, J.T.; Keuren, J.F.; Lindhout, T.; Zwaal, R.F.; Bevers, E.M. Activated scramblase and inhibited aminophospholipid translocase cause phosphatidylserine exposure in a distinct platelet fraction (2005), Cell. Mol. Life Sci., 62, 1514-1525.
[Devaux 2006] Devaux, P.F.; Lopez-MOntero, I.; Bryde, S. Proteins involved in lipid translocation in eukaryotic cells (2006), Chem. Phys. Lipids, 141, 119-132.
[Hessel 2000] Hessel, E.; Herrmann, A.; Müller, P.; Schmetkamp, P.P.M.; Hofmann, K.P. The transbilayer distribution of phospholipids in disc membranes is a dynamic equilibrium. Evidence for rapid flip and flop movement (2000), Eur. J. Biochem., 267, 1473-1483.
[Hrafnsdottir 2000] Hrafnsdottir, S.; Menon, A.K. Reconstitution and partial characterization of phospholipid flippase activity from detergent extracts of the Bacillus subtilis cell membrane (2000), J. Bacteriol., 182, 4198-4206.
[Camberg 2005] Camberg, J.L.; Sandkvist, M. Molecular analysis of the Vibrio cholerae type II secretion ATPase EpsE (2005), J. Bacteriol., 187, 249-256.
[Vishwakarma 2005] Vishwakarma, R.A.; Vehring, S.; Mehta, A.; Sinha, A.; Pomorski, T.; Herrmann, A.; Menon, A.K. New fluorescent probes reveal that flippase-mediated flip-flop of phosphatidylinositol across the endoplasmic reticulum membrane does not depend on the stereochemistry of the lipid (2005), Org. Biomol. Chem., 3, 1275-1283.
[Natarajan 2004] Natarajan, P.; Wang, J.; Hua, Z.; Graham, T.R. Drs2p-coupled aminophospholipid translocase activity in yeast Golgi membranes and relationship to in vivo function (2004), Proc. Natl. Acad. Sci. USA, 101, 10614-10619.
[Verhoeven 2006] Verhoeven, A.J.; Hilarius, P.M.; Dekkers, D.W.; Lagerberg, J.W.; de Korte, D. Prolonged storage of red blood cells affects aminophospholipid translocase activity (2006), Vox Sang., 91, 244-251.
[Sahu 2007] Sahu, S.K.; Gummadi, S.N.; Manoj, N.; Aradhyam, G.K. Phospholipid scramblases: an overview (2007), Arch. Biochem. Biophys., 462, 103-114.
[Paterson 2006] Paterson, J.K.; Renkema, K.; Burden, L.; Halleck, M.S.; Schlegel, R.A.; Williamson, P.; Daleke, D.L. Lipid specific activation of the murine P4-ATPase Atp8a1 (ATPase II) (2006), Biochemistry, 45, 5367-5376.
[Smriti 2007] Smriti, T.; Nemergut, E.C.; Daleke, D.L. ATP-dependent transport of phosphatidylserine analogues in human erythrocytes (2007), Biochemistry, 46, 2249-2259.
[Liu 2008a] Liu, J.; Epand, R.F.; Durrant, D.; Grossman, D.; Chi, N.W.; Epand, R.M.; Lee, R.M. Role of phospholipid scramblase 3 in the regulation of tumor necrosis factor-alpha-induced apoptosis (2008), Biochemistry, 47, 4518-4529.
[Soupene 2006] Soupene, E.; Kuypers, F.A. Identification of an erythroid ATP-dependent aminophospholipid transporter (2006), Br. J. Haematol., 133, 436-438.
[Razmara 2007] Razmara, M.; Hu, H.; Masquelier, M.; Li, N. Glycoprotein IIb/IIIa blockade inhibits platelet aminophospholipid exposure by potentiating translocase and attenuating scramblase activity (2007), Cell. Mol. Life Sci., 64, 999-1008.
[Zuellig 2007] Zuellig, S.; Neukomm, L.J.; Jovanovic, M.; Charette, S.J.; Lyssenko, N.N.; Halleck, M.S.; Reutelingsperger, C.P.; Schlegel, R.A.; Hengartner, M.O. Aminophospholipid translocase TAT-1 promotes phosphatidylserine exposure during C. elegans apoptosis (2007), Curr. Biol., 17, 994-999.
[Camberg 2007] Camberg, J.L.; Johnson, T.L.; Patrick, M.; Abendroth, J.; Hol, W.G.; Sandkvist, M. Synergistic stimulation of EpsE ATP hydrolysis by EpsL and acidic phospholipids (2007), EMBO J., 26, 19-27.
[Regev 2007] Regev, R.; Katzir, H.; Yeheskely-Hayon, D.; Eytan, G.D. Modulation of P-glycoprotein-mediated multidrug resistance by acceleration of passive drug permeation across the plasma membrane (2007), FEBS J., 274, 6204-6214.
[Morita 2007] Morita, S.Y.; Kobayashi, A.; Takanezawa, Y.; Kioka, N.; Handa, T.; Arai, H.; Matsuo, M.; Ueda, K. Bile salt-dependent efflux of cellular phospholipids mediated by ATP binding cassette protein B4 (2007), Hepatology, 46, 188-199.
[Perez-Victoria 2006] Perez-Victoria, F.J.; Sanchez-Canete, M.P.; Castanys, S.; Gamarro, F. Phospholipid translocation and miltefosine potency require both L. donovani miltefosine transporter and the new protein LdRos3 in Leishmania parasites (2006), J. Biol. Chem., 281, 23766-23775.
[Papadopulos 2007] Papadopulos, A.; Vehring, S.; Lopez-Montero, I.; Kutschenko, L.; Stoeckl, M.; Devaux, P.F.; Kozlov, M.; Pomorski, T.; Herrmann, A. Flippase activity detected with unlabeled lipids by shape changes of giant unilamellar vesicles (2007), J. Biol. Chem., 282, 15559-15568.
[Stevens 2007] Stevens, H.C.; Nichols, J.W. The proton electrochemical gradient across the plasma membrane of yeast is necessary for phospholipid flip (2007), J. Biol. Chem., 282, 17563-17567.
[Tyurina 2007] Tyurina, Y.Y.; Basova, L.V.; Konduru, N.V.; Tyurin, V.A.; Potapovich, A.I.; Cai, P.; Bayir, H.; Stoyanovsky, D.; Pitt, B.R.; Shvedova, A.A.; Fadeel, B.; Kagan, V.E. Nitrosative stress inhibits the aminophospholipid translocase resulting in phosphatidylserine externalization and macrophage engulfment: implications for the resolution of inflammation (2007), J. Biol. Chem., 282, 8498-8509.
[Leung 2007] Leung, R.; Gwozdz, A.M.; Wang, H.; Bang, K.W.; Packham, M.A.; Freedman, J.; Rand, M.L. Persistence of procoagulant surface expression on activated human platelets: involvement of apoptosis and aminophospholipid translocase activity (2007), J. Thromb. Haemost., 5, 560-570.
[Alder-Baerens 2006] Alder-Baerens, N.; Lisman, Q.; Luong, L.; Pomorski, T.; Holthuis, J.C. Loss of P4 ATPases Drs2p and Dnf3p disrupts aminophospholipid transport and asymmetry in yeast post-Golgi secretory vesicles (2006), Mol. Biol. Cell, 17, 1632-1642.
[Furuta 2007] Furuta, N.; Fujimura-Kamada, K.; Saito, K.; Yamamoto, T.; Tanaka, K. Endocytic recycling in yeast is regulated by putative phospholipid translocases and the Ypt31p/32p-Rcy1p pathway (2007), Mol. Biol. Cell, 18, 295-312.
[Liu 2007] Liu, K.; Hua, Z.; Nepute, J.A.; Graham, T.R. Yeast P4-ATPases Drs2p and Dnf1p are essential cargos of the NPFXD/Sla1p endocytic pathway (2007), Mol. Biol. Cell, 18, 487-500.
[Liu 2008b] Liu, K.; Surendhran, K.; Nothwehr, S.F.; Graham, T.R. P4-ATPase requirement for AP-1/clathrin function in protein transport from the trans-Golgi network and early endosomes (2008), Mol. Biol. Cell, 19, 3525-3535.
[Wang 2007] Wang, X.; Wang, J.; Gengyo-Ando, K.; Gu, L.; Sun, C.L.; Yang, C.; Shi, Y.; Kobayashi, T.; Shi, Y.; Mitani, S.; Xie, X.S.; Xue, D. C. elegans mitochondrial factor WAH-1 promotes phosphatidylserine externalization in apoptotic cells through phospholipid scramblase SCRM-1 (2007), Nat. Cell Biol., 9, 541-549.
[Wyles 2007] Wyles, J.P.; Wu, Z.; Mirski, S.E.; Cole, S.P. Nuclear interactions of topoisomerase II alpha and beta with phospholipid scramblase 1 (2007), Nucleic Acids Res., 35, 4076-4085.
[Chen 2006] Chen, S.; Wang, J.; Muthusamy, B.; Liu, K.; Zare, S.; Andersen, R.J.; Graham, T.R. Roles for the Drs2p-Cdc50p complex in protein transport and phosphatidylserine asymmetry of the yeast plasma membrane (2006), Traffic, 7, 1503-1517.
[Sahu 2008] Sahu, S.K.; Gummadi, S.N. Flippase activity in proteoliposomes reconstituted with Spinacea oleracea endoplasmic reticulum membrane proteins: evidence of biogenic membrane flippase in plants (2008), Biochemistry, 47, 10481-10490.
[Eckford 2008] Eckford, P.D.; Sharom, F.J. Interaction of the P-glycoprotein multidrug efflux pump with cholesterol: effects on ATPase activity, drug binding and transport (2008), Biochemistry, 47, 13686-13698.
[Sanyal 2008] Sanyal, S.; Frank, C.G.; Menon, A.K. Distinct flippases translocate glycerophospholipids and oligosaccharide diphosphate dolichols across the endoplasmic reticulum (2008), Biochemistry, 47, 7937-7946.
[Folmer 2009] Folmer, D.E.; Elferink, R.P.; Paulusma, C.C. P4 ATPases - Lipid flippases and their role in disease (2009), Biochim. Biophys. Acta, 1791, 628-635.
[Riekhof 2009] Riekhof, W.R.; Voelker, D.R. The yeast plasma membrane P4-ATPases are major transporters for lysophospholipids (2009), Biochim. Biophys. Acta, 179, 620-627.
[Poulsen 2008] Poulsen, L.R.; Lopez-Marques, R.L.; Palmgren, M.G. Flippases: still more questions than answers (2008), Cell. Mol. Life Sci., 65, 3119-3125.
[Masuda 2008] Masuda, M.; Nakai, E.; Mizutani, T. Study of oxidized lipids as endogenous substrates of P-gp (ABCB1) (2008), Drug Metab. Lett., 2, 238-244.
[Muthusamy 2009] Muthusamy, B.P.; Raychaudhuri, S.; Natarajan, P.; Abe, F.; Liu, K.; Prinz, W.A.; Graham, T.R. Control of protein and sterol trafficking by antagonistic activities of a P4-ATPase and oxysterol binding protein homologue (2009), Mol. Biol. Cell, 20, 2920-2931.
[Barta 2008] Barta, C.A.; Sachs-Barrable, K.; Feng, F.; Wasan, K.M. Effects of monoglycerides on P-glycoprotein: modulation of the activity and expression in Caco-2 cell monolayers (2008), Mol. Pharm., 5, 863-875.
[Ruiz 2008] Ruiz, N. Bioinformatics identification of MurJ (MviN) as the peptidoglycan lipid II flippase in Escherichia coli (2008), Proc. Natl. Acad. Sci. USA, 105, 15553-15557.
[Sanyal 2009] Sanyal, S.; Menon, A.K. Specific transbilayer translocation of dolichol-linked oligosaccharides by an endoplasmic reticulum flippase (2009), Proc. Natl. Acad. Sci. USA, 106, 767-772.
[Gong 2009] Gong, E.Y.; Park, E.; Lee, H.J.; Lee, K. Expression of Atp8b3 in murine testis and its characterization as a testis specific P-type ATPase (2009), Reproduction, 137, 345-351.
[Eckford 2010] Eckford, P.D.; Sharom, F.J. The reconstituted Escherichia coli MsbA protein displays lipid flippase activity (2010), Biochem. J., 429, 195-203.
[Barber 2009] Barber, L.A.; Palascak, M.B.; Joiner, C.H.; Franco, R.S. Aminophospholipid translocase and phospholipid scramblase activities in sickle erythrocyte subpopulations (2009), Br. J. Haematol., 146, 447-455.
[Coleman 2009] Coleman, J.A.; Kwok, M.C.; Molday, R.S. Localization, purification, and functional reconstitution of the P4-ATPase Atp8a2, a phosphatidylserine flippase in photoreceptor disc membranes (2009), J. Biol. Chem., 284, 32670-32679.
[Krijnen 2010] Krijnen, P.A.; Sipkens, J.A.; Molling, J.W.; Rauwerda, J.A.; Stehouwer, C.D.; Muller, A.; Paulus, W.J.; van Nieuw Amerongen, G.P.; Hack, C.E.; Verhoeven, A.J.; van Hinsbergh, V.W.; Niessen, H.W. Inhibition of Rho-ROCK signaling induces apoptotic and non-apoptotic PS exposure in cardiomyocytes via inhibition of flippase (2010), J. Mol. Cell. Cardiol., 49, 781-790.
[Zhang 2009] Zhang, X.; Oppenheimer, D.G. IRREGULAR TRICHOME BRANCH 2 (ITB2) encodes a putative aminophospholipid translocase that regulates trichome branch elongation in Arabidopsis (2009), Plant J., 60, 195-206.
[Takagi 2012] Takagi, K.; Iwamoto, K.; Kobayashi, S.; Horiuchi, H.; Fukuda, R.; Ohta, A. Involvement of Golgi-associated retrograde protein complex in the recycling of the putative Dnf aminophospholipid flippases in yeast (2012), Biochem. Biophys. Res. Commun., 417, 490-494.
[Sebastian 2012] Sebastian, T.T.; Baldridge, R.D.; Xu, P.; Graham, T.R. Phospholipid flippases: Building asymmetric membranes and transport vesicles (2012), Biochim. Biophys. Acta, 1821, 1068-1077.
[Takatsu 2011] Takatsu, H.; Baba, K.; Shima, T.; Umino, H.; Kato, U.; Umeda, M.; Nakayama, K.; Shin, H.W. ATP9B, a P4-ATPase (a putative aminophospholipid translocase), localizes to the trans-Golgi network in a CDC50 protein-independent manner (2011), J. Biol. Chem., 286, 38159-38167.
[Smith 2012] Smith, B.A.; ONeil, E.J.; Lampkins, A.J.; Johnson, J.R.; Lee, J.J.; Cole, E.L.; Smith, B.D. Evaluation of fluorescent phosphatidylserine substrates for the aminophospholipid flippase in mammalian cells (2012), J. Fluoresc., 22, 93-101.
[Siggs 2011] Siggs, O.M.; Arnold, C.N.; Huber, C.; Pirie, E.; Xia, Y.; Lin, P.; Nemazee, D.; Beutler, B. The P4-type ATPase ATP11C is essential for B lymphopoiesis in adult bone marrow (2011), Nat. Immunol., 12, 434-440.
[Lopez-Marques 2012] Lopez-Marques, R.L.; Poulsen, L.R.; Palmgren, M.G. A putative plant aminophospholipid flippase, the Arabidopsis P4 ATPase ALA1, localizes to the plasma membrane following association with a beta-subunit (2012), PLoS ONE, 7, e33042.
[Baldridge 2012] Baldridge, R.D.; Graham, T.R. Identification of residues defining phospholipid flippase substrate specificity of type IV P-type ATPases (2012), Proc. Natl. Acad. Sci. USA, 109, E290-E298.
[Kim 2011] Kim, J.E.; Han, M.; Hanl, K.S.; Kim, H.K. Vitamin E inhibition on platelet procoagulant activity: involvement of aminophospholipid translocase activity (2011), Thromb. Res., 127, 435-442.
[Nilsson 2011] Nilsson, L.; Jonsson, E.; Tuck, S. Caenorhabditis elegans numb inhibits endocytic recycling by binding TAT-1 aminophospholipid translocase (2011), Traffic, 12, 1839-1849.
[Lee 2015] Lee, S.; Uchida, Y.; Wang, J.; Matsudaira, T.; Nakagawa, T.; Kishimoto, T.; Mukai, K.; Inaba, T.; Kobayashi, T.; Molday, R.S.; Taguchi, T.; Arai, H. Transport through recycling endosomes requires EHD1 recruitment by a phosphatidylserine translocase (2015), EMBO J., 34, 669-688.
[Onat 2013] Onat, O.E.; Gulsuner, S.; Bilguvar, K.; Nazli Basak, A.; Topaloglu, H.; Tan, M.; Tan, U.; Gunel, M.; Ozcelik, T. Missense mutation in the ATPase, aminophospholipid transporter protein ATP8A2 is associated with cerebellar atrophy and quadrupedal locomotion (2013), Eur. J. Hum. Genet., 21, 281-285.
[Kleinegris 2012] Kleinegris, M.C.; Koek, G.H.; Mast, K.; Mestrom, E.H.; Wolfs, J.L.; Bevers, E.M. Ribavirin-induced externalization of phosphatidylserine in erythrocytes is predominantly caused by inhibition of aminophospholipid translocase activity (2012), Eur. J. Pharmacol., 693, 1-6.
[Kato 2013] Kato, U.; Inadome, H.; Yamamoto, M.; Emoto, K.; Kobayashi, T.; Umeda, M. Role for phospholipid flippase complex of ATP8A1 and CDC50A proteins in cell migration (2013), J. Biol. Chem., 288, 4922-4934.
[Takatsu 2014] Takatsu, H.; Tanaka, G.; Segawa, K.; Suzuki, J.; Nagata, S.; Nakayama, K.; Shin, H.W. Phospholipid flippase activities and substrate specificities of human type IV P-type ATPases localized to the plasma membrane (2014), J. Biol. Chem., 289, 33543-33556.
[Naito 2015] Naito, T.; Takatsu, H.; Miyano, R.; Takada, N.; Nakayama, K.; Shin, H.W. Phospholipid flippase ATP10A translocates phosphatidylcholine and is involved in plasma membrane dynamics (2015), J. Biol. Chem., 290, 15004-15017.
[Ansari 2015] Ansari, I.U.; Longacre, M.J.; Paulusma, C.C.; Stoker, S.W.; Kendrick, M.A.; MacDonald, M.J. Characterization of P4 ATPase phospholipid translocases (flippases) in human and rat pancreatic beta cells: their gene silencing inhibits insulin secretion (2015), J. Biol. Chem., 290, 23110-23123.
[Baldridge 2013] Baldridge, R.D.; Graham, T.R. Two-gate mechanism for phospholipid selection and transport by type IV P-type ATPases (2013), Proc. Natl. Acad. Sci. USA, 110, E358-E367.
[Vestergaard 2014] Vestergaard, A.L.; Coleman, J.A.; Lemmin, T.; Mikkelsen, S.A.; Molday, L.L.; Vilsen, B.; Molday, R.S.; Dal Peraro, M.; Andersen, J.P. Critical roles of isoleucine-364 and adjacent residues in a hydrophobic gate control of phospholipid transport by the mammalian P4-ATPase ATP8A2 (2014), Proc. Natl. Acad. Sci. USA, 111, E1334-E1343.
[Perandres-Lopez 2018] Perandres-Lopez, R.; Sanchez-Canete, M.P.; Gamarro, F.; Castanys, S. Functional role of highly conserved residues of the N-terminal tail and first transmembrane segment of a P4-ATPase (2018), Biochem. J., 475, 887-899 .
[van der Mark 2016] van der Mark, V.A.; de Jonge, H.R.; Chang, J.C.; Ho-Mok, K.S.; Duijst, S.; Vidovic, D.; Carlon, M.S.; Oude Elferink, R.P.; Paulusma, C.C. The phospholipid flippase ATP8B1 mediates apical localization of the cystic fibrosis transmembrane regulator (2016), Biochim. Biophys. Acta, 1863, 2280-2288 .
[Roland 2016a] Roland, B.; Graham, T. Decoding P4-ATPase substrate interactions (2016), Crit. Rev. Biochem. Mol. Biol., 51, 513-527 .
[Takada 2018] Takada, N.; Naito, T.; Inoue, T.; Nakayama, K.; Takatsu, H.; Shin, H.W. Phospholipid-flipping activity of P4-ATPase drives membrane curvature (2018), EMBO J., 37, pii: e97705 .
[Vestergaard 2015] Vestergaard, A.L.; Mikkelsen, S.A.; Coleman, J.A.; Molday, R.S.; Vilsen, B.; Andersen, J.P. Specific mutations in mammalian P4-ATPase ATP8A2 catalytic subunit entail differential glycosylation of the accessory CDC50A subunit (2015), FEBS Lett., 589, 3908-3914 .
[Yamamoto 2017] Yamamoto, T.; Fujimura-Kamada, K.; Shioji, E.; Suzuki, R.; Tanaka, K. Cfs1p, a novel membrane protein in the PQ-loop family, is involved in phospholipid flippase functions in yeast (2017), G3 (Bethesda), 7, 179-192 .
[Takatsu 2015] Takatsu, H.; Baba, K.; Shima, T.; Umino, H.; Kato, U.; Umeda, M.; Nakayama, K.; Shin, H. ATP9B, a P4-ATPase (a putative aminophospholipid translocase), localizes to the trans-Golgi network in a CDC50 protein-independent (2015), J. Biol. Chem., 286, 38159-38167 .
[Tanaka 2016] Tanaka, Y.; Ono, N.; Shima, T.; Tanaka, G.; Katoh, Y.; Nakayama, K.; Takatsu, H.; Shin, H.W. The phospholipid flippase ATP9A is required for the recycling pathway from the endosomes to the plasma membrane (2016), Mol. Biol. Cell, 27, 3883-3893 .
[Chalat 2017] Chalat, M.; Moleschi, K.; Molday, R.S. C-terminus of the P4-ATPase ATP8A2 functions in protein folding and regulation of phospholipid flippase activity (2017), Mol. Biol. Cell, 28, 452-462 .
[Takatsu 2017] Takatsu, H.; Takayama, M.; Naito, T.; Takada, N.; Tsumagari, K.; Ishihama, Y.; Nakayama, K.; Shin, H.W. Phospholipid flippase ATP11C is endocytosed and downregulated following Ca2+-mediated protein kinase C activation (2017), Nat. Commun., 8, 1423 .
[Botella 2016] Botella, C.; Sautron, E.; Boudiere, L.; Michaud, M.; Dubots, E.; Yamaryo-Botte, Y.; Albrieux, C.; Marechal, E.; Block, M.A.; Jouhet, J. ALA10, a phospholipid flippase, controls FAD2/FAD3 desaturation of phosphatidylcholine in the ER and affects chloroplast lipid composition in Arabidopsis thaliana (2016), Plant Physiol., 170, 1300-1314 .
[Yamagami 2015] Yamagami, K.; Yamamoto, T.; Sakai, S.; Mioka, T.; Sano, T.; Igarashi, Y.; Tanaka, K. Inositol depletion restores vesicle transport in yeast phospholipid flippase mutants (2015), PLoS ONE, 10, e0120108 .
[Roland 2016b] Roland, B.P.; Graham, T.R. Directed evolution of a sphingomyelin flippase reveals mechanism of substrate backbone discrimination by a P4-ATPase (2016), Proc. Natl. Acad. Sci. USA, 113, E4460-E4466 .
[Wang 2018] Wang, J.; Molday, L.L.; Hii, T.; Coleman, J.A.; Wen, T.; Andersen, J.P.; Molday, R.S. Proteomic analysis and functional characterization of P4-ATPase phospholipid flippases from murine tissues (2018), Sci. Rep., 8, 10795 .
[Zachowski 1989] Zachowski, A.; Henry, J.P.; Devaux, P.F. Control of transmembrane lipid asymmetry in chromaffin granules by an ATP-dependent protein (1989), Nature, 340, 75-76 .